NPPs are part of the extracellular nucleotide-metabolizing network
Modulation of purinergic signaling by NPP-type ectophosphodiesterases. Cristiana Stefan, et al. Purinergic Signal. 2006 Jun;2(2):361-370. PMC2254485, F1

NPPs are part of the extracellular nucleotide-metabolizing network. The concentration of nucleotides in the extracellular milieu is the net result of the release of nucleotides from cells, their synthesis by nucleoside diphosphokinases and adenylate kinases, and their hydrolysis by ectonucleotidases. The examples shown here apply to ATP, the prototype extracellular nucleotide. Members of the E-NTDPase family, also known as apyrases, generally act as ATP diphosphohydrolases and hydrolyze ATP to ADP + Pi, and ADP to AMP + Pi, or ATP directly to AMP + 2Pi. Individual members however display substrate preference. For instance, E-NTPDase-1 metabolizes equally well ATP and ADP, while E-NTPDase-2 prefers ATP as a substrate. ATP can be regenerated from ADP by nucleoside diphosphokinase or adenylate kinase. NPPs, at least NPP1-3, have a nucleotide pyrophosphatase activity and metabolize ATP directly to ADP + Pi or to AMP + PPi. The hydrolysis of AMP to adenosine by 5′-nucleotidase/CD73 completes the dephosphorylation pathway of ATP. Adenosine can be taken up by cells such as lymphocytes and be re-used for intracellular nucleotide synthesis (nucleotide salvage). Several ectonucleotide species can be expressed by a given cell type, but the relative abundance, sorting to specific membrane domains and substrate availability are ultimately responsible for the net outcome of the nucleotide metabolism at the cell surface.

Possible Homo sapiens genes, matched automatically to the figure's text: NDP, ATP8A2, WDTC1, APRT, MFAP1, ENTPD8, ENPP1, ADO
